CXCR4 mutation
KEGG variant 7852v1, Homo sapiens
Type: Loss of function
Gene: CXCR4  C-X-C motif chemokine receptor 4

[Variations]
  mutations; OmimVar: 162643

[Networks]
  Chemokine signaling (nt06533)

[Diseases]
  WHIM syndrome (H00097)

[References]
  Lagane B et al. CXCR4 dimerization and beta-arrestin-mediated signaling account for the enhanced chemotaxis to CXCL12 in WHIM syndrome. Blood 112:34-44 (2008) PMID:18436740
